EC 2.3.1.36: D-amino-acid N-acetyltransferase (BRENDA)
Reaction: acetyl-CoA + a D-amino acid = CoA + an N-acetyl-D-amino acid
Class: Transferases > Acyltransferases > Transferring groups other than aminoacyl groups
Synonyms: acetyltransferase, D-amino acid, D-amino acid acetyltransferase, D-amino acid-alpha-N-acetyltransferase, DNT, Hpa3p

Protein:
- Saccharomyces cerevisiae [Zenk 1965, Tashiro 2004, Yow 2006]
- gene HPA3; Saccharomyces cerevisiae [Yow 2004]

Reaction and mechanism:
- acetyl-CoA + a D-amino acid = CoA + an N-acetyl-D-amino acid (ordered bi bi mechanism with acetyl-CoA being the first substrate to be bound and CoA the last product to be released, involving acetylation of Cys304); Saccharomyces cerevisiae [Yow 2004]

Natural substrates and products:
- acetyl-CoA + a D-amino acid -> CoA + an N-acetyl-D-amino acid; Saccharomyces cerevisiae [Yow 2004]
- acetyl-CoA + a D-amino acid -> CoA + an N-acetyl-D-amino acid (D-amino acids are toxic to Saccharomyces cerevisiae but are detoxified with D-amino acid-N-acetyltransferase by N-acetylation preceding removal from yeast cells); Saccharomyces cerevisiae [Yow 2006]
- acetyl-CoA + D-alanine => CoA + N-acetyl-D-alanine; Saccharomyces cerevisiae [Zenk 1965]
- acetyl-CoA + D-asparaginate => CoA + N-acetyl-D-asparaginate; Saccharomyces cerevisiae [Zenk 1965]
- acetyl-CoA + D-asparagine => CoA + N-acetyl-D-asparagine; Saccharomyces cerevisiae [Zenk 1965]
- acetyl-CoA + D-cysteine => CoA + N-acetyl-D-cysteine; Saccharomyces cerevisiae [Zenk 1965]
- acetyl-CoA + D-cystine => CoA + N-acetyl-D-cystine; Saccharomyces cerevisiae [Zenk 1965]
- acetyl-CoA + D-glutamine => CoA + N-acetyl-D-glutamine; Saccharomyces cerevisiae [Zenk 1965]
- acetyl-CoA + D-histidine => CoA + N-acetyl-D-histidine; Saccharomyces cerevisiae [Zenk 1965]
- acetyl-CoA + D-isoleucine => CoA + N-acetyl-D-isoleucine; Saccharomyces cerevisiae [Zenk 1965]
- acetyl-CoA + D-leucine => CoA + N-acetyl-D-leucine; Saccharomyces cerevisiae [Zenk 1965]
- acetyl-CoA + D-methionine => CoA + N-acetyl-D-methionine; Saccharomyces cerevisiae [Zenk 1965]
- acetyl-CoA + D-norvaline => CoA + N-acetyl-D-norvaline; Saccharomyces cerevisiae [Zenk 1965]
- acetyl-CoA + D-phenylalanine => CoA + N-acetyl-D-phenylalanine; Saccharomyces cerevisiae [Zenk 1965]
- acetyl-CoA + D-proline => CoA + N-acetyl-D-proline; Saccharomyces cerevisiae [Zenk 1965]
- acetyl-CoA + D-serine => CoA + N-acetyl-D-serine; Saccharomyces cerevisiae [Zenk 1965]
- acetyl-CoA + D-threonine => CoA + N-acetyl-D-threonine; Saccharomyces cerevisiae [Zenk 1965]
- acetyl-CoA + D-tryptophan => CoA + N-acetyl-D-tryptophan; Saccharomyces cerevisiae [Zenk 1965]
- acetyl-CoA + D-tyrosine => CoA + N-acetyl-D-tyrosine; Saccharomyces cerevisiae [Zenk 1965]
- acetyl-CoA + D-valine => CoA + N-acetyl-D-valine; Saccharomyces cerevisiae [Zenk 1965]
- acetyl-CoA + norleucine => CoA + N-acetyl-D-norleucine; Saccharomyces cerevisiae [Zenk 1965]
- propionyl-CoA + D-alanine => CoA + N-propionyl-D-alanine; Saccharomyces cerevisiae [Zenk 1965]
- propionyl-CoA + D-allo-isoleucine => CoA + N-propionyl-D-allo-isoleucine; Saccharomyces cerevisiae [Zenk 1965]
- propionyl-CoA + D-glutamine => CoA + N-propionyl-D-glutamine; Saccharomyces cerevisiae [Zenk 1965]
- propionyl-CoA + D-leucine => CoA + N-propionyl-D-leucine; Saccharomyces cerevisiae [Zenk 1965]
- propionyl-CoA + D-serine => CoA + N-propionyl-D-serine; Saccharomyces cerevisiae [Zenk 1965]
- propionyl-CoA + D-tryptophan => CoA + N2-propionyl-D-tryptophan; Saccharomyces cerevisiae [Zenk 1965]

Substrates and products:
- L-isomers are not accepted, glycine and D-taurine are poor substrates, propionyl-CoA can replace acetyl-CoA; Saccharomyces cerevisiae [Zenk 1965]
- no activity with L-lysine, D-proline, and D-aspartate, D-glutamate is a poor substrate; Saccharomyces cerevisiae [Yow 2004]
- acetyl-CoA + a D-amino acid -> CoA + an N-acetyl-D-amino acid (substrate specificity, overview); Saccharomyces cerevisiae [Yow 2004]
- acetyl-CoA + D-alanine -> CoA + N-acetyl-D-alanine; Saccharomyces cerevisiae [Yow 2004]
- acetyl-CoA + D-alpha-aminobutyrate -> CoA + N-acetyl-D-alpha-aminobutyrate; Saccharomyces cerevisiae [Yow 2004]
- acetyl-CoA + D-arginine -> CoA + N-acetyl-D-arginine; Saccharomyces cerevisiae [Yow 2004]
- acetyl-CoA + D-asparagine -> CoA + N-acetyl-D-asparagine; Saccharomyces cerevisiae [Yow 2004]
- acetyl-CoA + D-glutamine -> CoA + N-acetyl-D-glutamine; Saccharomyces cerevisiae [Yow 2004]
- acetyl-CoA + D-lysine -> CoA + N-acetyl-D-lysine; Saccharomyces cerevisiae [Yow 2004]
- acetyl-CoA + D-methionine -> CoA + N-acetyl-D-methionine; Saccharomyces cerevisiae [Yow 2004]
- acetyl-CoA + D-norleucine -> CoA + N-acetyl-D-norleucine; Saccharomyces cerevisiae [Yow 2004]
- acetyl-CoA + D-norvaline -> CoA + N-acetyl-D-norvaline; Saccharomyces cerevisiae [Yow 2004]
- acetyl-CoA + D-phenylalanine -> CoA + N-acetyl-D-phenylalanine; Saccharomyces cerevisiae [Yow 2004]
- acetyl-CoA + D-serine -> CoA + N-acetyl-D-serine; Saccharomyces cerevisiae [Yow 2004]
- acetyl-CoA + D-threonine -> CoA + N-acetyl-D-threonine; Saccharomyces cerevisiae [Yow 2004]
- acetyl-CoA + D-tryptophan -> CoA + N-acetyl-D-tryptophan; Saccharomyces cerevisiae [Yow 2004, Tashiro 2004]
- acetyl-CoA + D-valine -> CoA + N-acetyl-D-valine; Saccharomyces cerevisiae [Yow 2004]

Inhibitors (-):
- (NH4)2SO4 (strong inhibitor at 1 mM); Saccharomyces cerevisiae [Zenk 1965]
- CoA (competitive against acetyl-CoA, noncompetitive against D-tryptophan); Saccharomyces cerevisiae [Yow 2004]
- o-Iodosobenzoate (strong inhibitor at 1 mM); Saccharomyces cerevisiae [Zenk 1965]
- p-chloromercuribenzoate (strong inhibitor at 1 mM); Saccharomyces cerevisiae [Zenk 1965]
- ZnCl2 (strong inhibitor at 1 mM); Saccharomyces cerevisiae [Zenk 1965]

KM:
- kinetics; Saccharomyces cerevisiae [Yow 2004]
- 0.034 mM for D-serine (30°C, recombinant enzyme); Saccharomyces cerevisiae [Yow 2004]
- 0.054 mM for D-alanine (30°C, recombinant enzyme); Saccharomyces cerevisiae [Yow 2004]
- 0.227 mM for acetyl-CoA; Saccharomyces cerevisiae [Zenk 1965]
- 0.263 mM for propionyl-CoA; Saccharomyces cerevisiae [Zenk 1965]
- 0.7 mM for acetyl-CoA; Saccharomyces cerevisiae [Tashiro 2004]
- 4.5 mM for D-tryptophan; Saccharomyces cerevisiae [Tashiro 2004]
- 5.5 mM for D-tryptophan; Saccharomyces cerevisiae [Zenk 1965]

Specific activity:
- substrate specificity; Saccharomyces cerevisiae [Yow 2004]
- 2.97 µmol/min/mg (D-tryptophan); Saccharomyces cerevisiae [Zenk 1965]

Subunits:
- x * 21000, recombinant intact Hpa3p, SDS-PAGE, x * 18000, recombinant N-terminally truncated enzyme, SDS-PAGE; Saccharomyces cerevisiae [Yow 2004]
- monomer; Saccharomyces cerevisiae [Tashiro 2004]

Molecular weight:
- 18000 Da (x * 21000, recombinant intact Hpa3p, SDS-PAGE, x * 18000, recombinant N-terminally truncated enzyme, SDS-PAGE); Saccharomyces cerevisiae [Yow 2004]
- 21000 Da (x * 21000, recombinant intact Hpa3p, SDS-PAGE, x * 18000, recombinant N-terminally truncated enzyme, SDS-PAGE); Saccharomyces cerevisiae [Yow 2004]
- 53000 Da (gel filtration); Saccharomyces cerevisiae [Tashiro 2004]

pH optimum:
- 7.3-7.5 (in phosphate buffer); Saccharomyces cerevisiae [Zenk 1965]
- 8.4; Saccharomyces cerevisiae [Tashiro 2004]
- 8.4 (in Tris-HCl buffer); Saccharomyces cerevisiae [Zenk 1965]

Temperature optimum:
- 30 °C (assay at); Saccharomyces cerevisiae [Yow 2004]
- 40 °C; Saccharomyces cerevisiae [Tashiro 2004]
- 40 °C (in Tris-HCl buffer); Saccharomyces cerevisiae [Zenk 1965]

Storage:
- -15°C, stable for several months; Saccharomyces cerevisiae [Zenk 1965]

Cloning:
- gene HPA3, functional overexpression in Escherichia coli; Saccharomyces cerevisiae [Yow 2004]
- when the gene is overexpressed with a vector plasmid p426Gal1 in the wild type Saccharomyces cerevisiae as a host, the recombinant yeast, which shows more than 100 times higher D-amino acid-N-acetyltransferase activity than the wild type, is much more tolerant to D-amino acids than the wild type; Saccharomyces cerevisiae [Yow 2006]

Purification:
- 2000fold; Saccharomyces cerevisiae [Zenk 1965]
- native enzyme from dry yeast, to homogeneity in several steps, recombinant enzyme from Escherichia coli in a procedure similar to the purification of the native enzyme to 95% purity; Saccharomyces cerevisiae [Yow 2004]
- to homogeneity by ammonium sulfate fractionation, DEAE ion exchange chromatography, chromatography on a butyl resin, gel filtration, and D-glutamate affinity chromatography, overview; Saccharomyces cerevisiae [Tashiro 2004]

Names used:
- D-amino acid acetyltransferase; Saccharomyces cerevisiae [Tashiro 2004]
- DNT; Saccharomyces cerevisiae [Yow 2004]
- Hpa3p; Saccharomyces cerevisiae [Yow 2004]

References:
[Zenk 1965] Zenk, M.H.; Schmitt, J.H. Purification and properties of acetyl-CoA: D-amino acid-alpha-N-acetyltransferase from yeast (1965), Biochem. Z., 342, 54-65.
[Yow 2004] Yow, G.Y.; Uo, T.; Yoshimura, T.; Esaki, N. D-amino acid N-acetyltransferase of Saccharomyces cerevisiae: a close homologue of histone acetyltransferase Hpa2p acting exclusively on free D-amino acids (2004), Arch. Microbiol., 182, 396-403.
[Tashiro 2004] Tashiro, Y.; Tamura, T.; Tanaka, H.; Inagaki, K. Purification and some properties of D-amino acid acetyltransferase from Saccharomyces cerevisiae (2004), Okayama Daigaku Nogakubu Gakujutsu Hokoku, 93, 13-18.
[Yow 2006] Yow, G.Y.; Uo, T.; Yoshimura, T.; Esaki, N. Physiological role of D-amino acid-N-acetyltransferase of Saccharomyces cerevisiae: detoxification of D-amino acids (2006), Arch. Microbiol., 185, 39-46.